ZBP1 (Z-DNA binding protein 1)
Signalling relations curated in SPIKE. Organism: Homo sapiens.

- Upstream: Viral DNA activates (+) ZBP1 by physical interaction [Chau 2008, PMID 18353649]
- Interacts with: RAX (IP) [PMID 17353931]; FTSJ1 (IP) [PMID 17353931]; SMYD2 (IP) [PMID 17353931]; PUF60 (IP) [PMID 17353931]; HLA-B (IP) [PMID 17353931]; CNBP (IP) [PMID 17353931]; IKBKE (IP) [PMID 17353931]; ARHGDIA (IP) [PMID 17353931]